Candidate Homo sapiens genes, from OCR of the figure and alias matching: EGLN2, EGLN1, EGLN3, EPO, PGK1, LDHB, LDHC, LDHA, VEGFD, VEGFB, PGF, VEGFA, VEGFC, VHL

Caption: Schematic diagram of the hypoxia-inducible factor (HIF) pathway. HIF-α is constitutively produced and rapidly degraded under normoxic conditions. Degradation of HIF-α is mediated by prolyl hydroxylase domain (PHD) 1, PHD2, and PHD3 enzymes, which hydroxylate specific proline residues within HIF-α. Hydroxylated HIF-α is ubiquitylated by the von Hippel–Lindau (VHL)–E3 ubiquitin ligase complex, leading to its proteasomal degradation. PHDs utilize O2 and 2-oxoglutarate as substrates in an iron-dependent reaction, resulting in the formation of hydroxylated HIF-α, succinate, and CO2. Hypoxia or HIF–PHD inhibitors (PHIs) reduce PHD catalytic activity, which leads to cellular accumulation of HIF-α, its nuclear translocation, heterodimerization with HIF-β, and increased transcription of HIF-regulated genes, which are involved in multiple biological processes. Factor-inhibiting HIF (FIH) modulates HIF transcriptional activity via hydroxylation of a C-terminal asparagine residue within HIF-α. EPO, erythropoietin; LDH, lactate dehydrogenase; PGK1, phosphoglycerate kinase 1; VEGF, vascular endothelial growth factor.
Paper: Hypoxia-inducible factor–prolyl hydroxylase inhibitors in the treatment of anemia of chronic kidney disease. Volker H. Haase. Kidney Int Suppl (2011). 2021 Apr;11(1):8-25. PMC7983025, Figure 1
Pathway figure: Hypoxia-inducible factor (HIF) pathway
